Organism: Homo sapiens

Regulation collected from pathway and interaction resources:
- AR (Androgen receptor) regulates transcription of [this gene product] [HTRIdb; PMID 20610535]
- hsa-miR-10b-5p targets the mRNA of [this gene product] [miRTarBase; PMID 24096486]
- p53-mRNA acts on [this gene product] [ncRDeathDB; PMID 18519672]
- Binding partners, no direction known: NCOA5 [BioGRID, HINT, HPRD; PMID 15073177, 33961781]; SH3GLB1 [HINT, HuRI, Lit-BM-17; PMID 21252234]

Intercellular roles and location: intracellular, transmembrane, transmembrane predicted

Target: HTATIP2
Identifier: Q9BUP3
Protein name: Protein HTATIP2